Equation: an N-acylsphing-4-enine + a 1,2-diacyl-sn-glycero-3-phosphocholine = a sphingomyelin + a 1,2-diacyl-sn-glycerol
Participants:
- an N-acylsphing-4-enine [N-acylsphingosine]: CHEBI:52639; formula C19H36NO3R, charge 0; SMILES [1*]C(=O)N[C@@H](CO)[C@H](O)/C=C/CCCCCCCCCCCCC
- a 1,2-diacyl-sn-glycero-3-phosphocholine [1,2-diacyl-sn-glycero-3-phosphocholine]: CHEBI:57643; formula C10H18NO8PR2, charge 0; SMILES [1*]C(=O)OC[C@H](COP(=O)([O-])OCC[N+](C)(C)C)OC([2*])=O
- a sphingomyelin [sphingomyelin d18:1]: CHEBI:17636; formula C24H48N2O6PR, charge 0; SMILES *C(=O)N[C@@H](COP(=O)([O-])OCC[N+](C)(C)C)[C@H](O)/C=C/CCCCCCCCCCCCC
- a 1,2-diacyl-sn-glycerol [1,2-diacyl-sn-glycerol]: CHEBI:17815; formula C5H6O5R2, charge 0; SMILES [1*]C(=O)OC[C@H](CO)OC([2*])=O
Reaction SMILES (left to right): [1*]C(=O)N[C@@H](CO)[C@H](O)/C=C/CCCCCCCCCCCCC.[1*]C(=O)OC[C@]([H])(COP(=O)([O-])OCC[N+](C)(C)C)OC([2*])=O>>*C(=O)N[C@@H](COP(=O)([O-])OCC[N+](C)(C)C)[C@H](O)/C=C/CCCCCCCCCCCCC.[1*]C(=O)OC[C@H](CO)OC([2*])=O
Status: approved, chemically balanced.
Specific form of: 1,2-diacyl-glycero-3-phosphocholine + an N-acylsphing-4-enine = a sphingomyelin + a 1,2-diacylglycerol (RHEA:41460); an N-acyl-sphingoid base + a 1,2-diacyl-sn-glycero-3-phosphocholine = an N-(acyl)-sphingosylphosphocholine + a 1,2-diacyl-sn-glycerol (RHEA:81451)
General form of 1 reaction(s):
- 1-(9Z-octadecenoyl)-2-acyl-sn-3-glycerol + a sphingomyelin = a 1-(9Z-octadecenoyl)-2-acyl-sn-glycero-3-phosphocholine + an N-acylsphing-4-enine (RHEA:43320)

Enzymes curated in Swiss-Prot (17 proteins, 9 organisms):
- Caenorhabditis elegans: sms-2 (Q20735; physiological direction left-to-right and right-to-left; experimental; PMID:14685263); sms-3 (Q965Q4; physiological direction left-to-right and right-to-left; by similarity); sms-1 (Q9U3D4; physiological direction left-to-right and right-to-left; experimental; PMID:14685263)
- Homo sapiens (Human): SGMS1 (Q86VZ5; physiological direction left-to-right and right-to-left; experimental; PMID:14685263, PMID:14976195, PMID:17449912, PMID:17982138, PMID:18370930, PMID:30242129, PMID:37715942); SGMS2 (Q8NHU3; physiological direction left-to-right and right-to-left; experimental; PMID:14685263, PMID:17449912, PMID:17982138, PMID:18370930, PMID:38388831, PMID:39510177)
- Mus musculus (Mouse): Sgms1 (Q8VCQ6; physiological direction left-to-right and right-to-left; experimental; PMID:27892528); Sgms2 (Q9D4B1; physiological direction left-to-right and right-to-left; experimental; PMID:22580896)
- Trypanosoma brucei brucei: SLS1 (B3A0L9; physiological direction left-to-right; experimental; PMID:19545591); SLS3 (B3A0M1; physiological direction left-to-right; experimental; PMID:20457606, PMID:21899277); SLS4 (B3A0M2; physiological direction left-to-right and right-to-left; experimental; PMID:18699867, PMID:20457606, PMID:21899277)
- Gallus gallus (Chicken): SGMS1 (Q7T3T4; physiological direction left-to-right and right-to-left; by similarity)
- Macaca fascicularis (Crab-eating macaque) (Cynomolgus monkey): SGMS2 (Q4R763; physiological direction left-to-right and right-to-left; by similarity)
- Rattus norvegicus (Rat): Sgms2 (Q4JM44; physiological direction left-to-right and right-to-left; by similarity); Sgms1 (Q7TSX5; physiological direction left-to-right and right-to-left; by similarity)
- Sus scrofa (Pig): SGMS1 (A0AAS4; physiological direction left-to-right and right-to-left; by similarity)
- Trypanosoma brucei brucei (strain 927/4 GUTat10.1): SLS3 (Q38E55; by similarity); SLS4 (Q38E56; by similarity)

Literature: PMID:18699867, PMID:16905542, PMID:20457606, PMID:17449912, PMID:19454763, PMID:38388831, PMID:14976195, PMID:14685263

Enzyme classification: EC 2.7.8.27, sphingomyelin synthase
Gene Ontology function: GO:0033188 sphingomyelin synthase activity
Cross-references: MetaCyc 2.7.8.27-RXN; KEGG R08969
Rhea entry RHEA:18765.
